A glycan

## Properties
- Mass: 1607.5 (Asn)
- Composition: (Gal)1 (GlcNAc)4 (LFuc)1 (Man)3 (Asn)1

This glycan is (Gal)1 (GlcNAc)4 (LFuc)1 (Man)3 (Asn)1.
KEGG glycan G10776

## Cross-references
- CCSD
- GlyTouCan: G72821WX
- JCGGDB: JCGG-STR026379
